ND2, NADH dehydrogenase subunit 2 (Mus musculus)

Lipid-related gene in the LIPID MAPS Proteome Database (LMP000200). Gene ID 17717. UniProt Q9MD59.

Synonyms: -
Map Location: -
Catalytic Activity: NADH + ubiquinone + 5 H(+)(In) = NAD(+) + ubiquinol + 4 H(+)(Out). {ECO:0000256 RuleBase:RU003403, ECO:0000256 SAAS:SAAS00093735}.
Function: Core subunit of the mitochondrial membrane respiratory chain NADH dehydrogenase (Complex I) that is believed to belong to the minimal assembly required for catalysis. Complex I functions in the transfer of electrons from NADH to the respiratory chain. The immediate electron acceptor for the enzyme is believed to be ubiquinone.
Similarity: Belongs to the complex I subunit 2 family.
Subcellular Location: Mitochondrion inner membrane ; Multi-pass membrane protein {ECO:0000256 RuleBase:RU003403, ECO:0000256 SAAS:SAAS00093751}.
GO function: NADH dehydrogenase (ubiquinone) activity (IEA)
GO process: mitochondrial electron transport, NADH to ubiquinone (IEA); reactive oxygen species metabolic process (IDA)
GO component: integral component of membrane (IEA); mitochondrial respiratory chain complex I (IEA); mitochondrion (IDA)
Domains: NADH dehydrogenase subunit 2, C-terminal; NADH:quinone oxidoreductase/Mrp antiporter, membrane subunit; NADH:ubiquinone oxidoreductase, chain 2